Curated chemical-gene interactions, Comparative Toxicogenomics Database
Organism: Rattus norvegicus

Interactions in context:
- ABCB11 protein affects the secretion of the compound (PMID 12865277)

Compound: cholyl-lysylfluorescein (MeSH C072313)
